The Myoblast Fusion Complex (MFC) Family (TC 1.N.2)

Transporter Classification Database family. Class 1: Channels/Pores; subclass 1.N: .

Existing evidence suggests that several proteins may be involved in myoblast fusion is various systems (Schejter 2016). The principal protein constituents that could mediate myoblast pore-formatioin and fusion are (1) annexins A1 and A5, Ca2+-regulated phospholipid binding proteins (TC# 1.A.31.1.3 and, 1.7, respectively), Singles-bar (Sing) with a MARVEL domain (TC# 9.A.69.1.1), present in Drosophila, and human Myomaker, a transmembrane (7 TMS) myoblast fusogen, also known as Tmem8c, that increases fusion rates in humans, fruit flies, chickens and zebrafish (Schejter 2016). Myomaker may mediate fusioin of several types of cells in additioin to myoblasts. In C. elegans, there are proteins called FF fusogens (TC#9.A.68.1.1) that may mediate cell fusion. Other proteins that can mediate fusion in humans are the Syncytins (TC# 1.G.9.1.1). Reviewed by Hernández and Podbilewicz 2017. Classic mechanisms for membrane fusion involve transmembrane proteins that assemble into complexes and dynamically alter their conformation to bend membranes, leading to mixing of membrane lipids (hemifusion) and fusion pore formation. Myomaker and Myomerger (Mymk; Minion) govern myoblast fusion and muscle formation but are structurally divergent from traditional fusogenic proteins. Leikina et al. 2018 showed that Myomaker and Myomerger independently mediate distinct steps in the fusion pathway, where Myomaker is involved in membrane hemifusion and Myomerger is necessary for fusion pore formation. Myomerger is required on the cell surface where its ectodomains stress membranes, but Myomerger drives fusion completion in a heterologous system independently of Myomaker. Moreover, a Myomaker-Myomerger physical interaction is not required for function. Thus, a stepwise cell fusion mechanism in myoblasts where different proteins are delegated to perform unique membrane functions essential for membrane coalescence is suggested (Leikina et al. 2018).